Organism: Mus musculus

Steps in order:

Step 1: Binding
Reaction: FGF8 [extracellular region] + FGFR1 [integral component of plasma membrane] -> FGF8:FGFR1 {form 1} [plasma membrane]
Where:
  FGF8:FGFR1 {form 1} = complex of FGF8, FGFR1
References, PMID: 15082862, 16111545, 15689573
Next: step 2

Step 2: Binding
Reaction: FGF8:FGFR1 {form 1} + FGF8:FGFR1 {form 1} -> FGF8:FGFR1 dimer
Location: plasma membrane
Where:
  FGF8:FGFR1 dimer = complex of FGF8:FGFR1 {form 1}, FGF8:FGFR1 {form 1}
References, PMID: 15082862, 16111545, 15689573
Next: step 3

Step 3: Autophosphorylation
Reaction: FGF8:FGFR1 {form 1} -> FGF8:FGFR1_p {form 1}
Location: plasma membrane
Where:
  FGF8:FGFR1_p {form 1} = complex of FGF8, FGFR1_p {phosphorylated}
References, PMID: 15689573
Next: step 4

Step 4: Binding
Reaction: FRS2 [plasma membrane (extrinsic to internal side of plasma membrane)] + FGF8:FGFR1_p {form 1} [plasma membrane] -> (FGF8:FGFR1_p):FRS2 {form 1} [plasma membrane]
Where:
  FRS2: any of FRS3, FRS2
  (FGF8:FGFR1_p):FRS2 {form 1} = complex of FGF8:FGFR1_p {form 1}, FRS2
References, PMID: 15082862, 15689573
Next: step 5

Step 5: Phosphorylation
Reaction: FRS2 -> FRS2_p {phosphorylated}
Location: plasma membrane (extrinsic to internal side of plasma membrane)
Enzyme or catalyst: FGFR1_p {phosphorylated} [integral component of plasma membrane]
Where:
  FRS2_p: any of FRS3, FRS2
References, PMID: 15082862, 15689573
Next: step 7

Step 6: Binding
Reaction: Sos + Grb2 -> Grb2:Sos {form 1}
Location: plasma membrane (extrinsic to internal side of plasma membrane)
Where:
  Sos: any of SOS1, SOS2
  Grb2:Sos {form 1} = complex of Sos, Grb2
References, PMID: 15082862, 15689573
Next: step 7

Step 7: Binding
Reaction: Grb2:Sos {form 1} + FRS2_p {phosphorylated} -> (Grb2:Sos):FRS2_p {form 1}
Location: plasma membrane (extrinsic to internal side of plasma membrane)
Where:
  (Grb2:Sos):FRS2_p {form 1} = complex of Grb2:Sos {form 1}, FRS2_p {phosphorylated}
References, PMID: 15082862, 15689573
Next: step 8

Step 8: Binding
Reaction: Sos + Ras -> Sos:RAS
Location: plasma membrane (extrinsic to internal side of plasma membrane)
Where:
  Ras: any of KRAS, HRAS, NRAS
  Sos:RAS = complex of Ras, Sos
References, PMID: 15082862
Next: step 9

Step 9: Gdp-gtp exchange
Reaction: Ras:GDP {form 1} -> Ras:GTP {form 1}
Location: plasma membrane (extrinsic to internal side of plasma membrane)
Regulated by: Sos
Where:
  Ras:GDP {form 1} = complex of Ras, GDP
  Ras:GTP {form 1} = complex of GTP, Ras
References, PMID: 15082862, 15689573
Next: step 10

Step 10: Activation
Reaction: Raf -> Raf
Location: cytosol
Regulated by: Ras:GTP {form 1} [plasma membrane (extrinsic to internal side of plasma membrane)]
Where:
  Raf: any of RAF1, BRAF, ARAF
References, PMID: 11399424, 15689573

Step 11: Binding
Reaction: ETS_p + FGF8 target gene {form 1} -> ETS_p:responsive element
Location: nucleus
Where:
  ETS_p: any of ELK4, ETS1, SPI1, ELK3, ETV6, ETV5, ETS2, ELK1, FLI1, ERG
  FGF8 target gene {form 1} = complex of responsive element (IGS_0000028) (DNA), cording region (IGS_0000077) (DNA)
  ETS_p:responsive element = complex of ETS_p, FGF8 target gene {form 1}
References, PMID: 15082862

Participating genes (sub-pathways included) (6): Dusp6, Fgf8, Fgfr1, Grb2, Il17rd, Spry2
Homo sapiens genes: ARAF, BRAF, ELK1, ELK3, ELK4, ERG, ETS1, ETS2, ETV5, ETV6, FLI1, FRS2, FRS3, HRAS, IGS_0000028, IGS_0000077, KRAS, MAP2K1, MAP2K2, MAPK1, MAPK3, NRAS, RAF1, SOS1, SOS2, SPI1

Pathway: FGF8 signaling pathway(Mouse) ( FGF signaling pathway )
INOH (Pathway Commons 12) IEV_0003405

Contains the pathways:
- ERK cascade ( FGF signaling pathway ) (followed by: )
- Negative feedback regulation of FGF8 signaling by Sef (Mouse) ( FGF signaling pathway )
- Negative feedback regulation of FGF8 signaling by Sprouty2 (Mouse) ( FGF signaling pathway )
- Negative feedback regulation of FGF8 signaling by Mkp3 (Mouse) ( FGF signaling pathway )

References, PMID: 15082862